MNXR143569: R06330

Reaction: gibberellin A44 (MNXM734158) = gibberellin A15 (MNXM739776)
Not balanced or not checked.
Compounds:
- gibberellin A44 (MNXM734158; chebi:143955), C20H26O6, charge -2, SMILES C=C1C[C@]23C[C@@]1(O)CC[C@H]2[C@]1(CO)CCC[C@@](C)(C(=O)[O-])[C@H]1[C@@H]3C(=O)[O-]
- gibberellin A15 (MNXM739776; chebi:143956), C20H26O5, charge -2, SMILES C=C1C[C@]23C[C@H]1CC[C@H]2[C@]1(CO)CCC[C@@](C)(C(=O)[O-])[C@H]1[C@@H]3C(=O)[O-]

The same reaction in each source database:
- KEGG R06330: Gibberellin A15 open lactone <=> Gibberellin A44 diacid
- ModelSEED rxn04203 (R06330): Gibberellin A15 open lactone = Gibberellin A44 diacid
